Target: DYNC1LI1
Organism: Homo sapiens
Identifier: Q9Y6G9
Protein name: Cytoplasmic dynein 1 light intermediate chain 1

Regulation collected from pathway and interaction resources:
MAPK1 (Mitogen-activated protein kinase 1) acts on DYNC1LI1 [SIGNOR, iPTMnet; PMID 22028470]
FOXP3 (Forkhead box protein P3) regulates transcription of DYNC1LI1 [HTRIdb; PMID 20554955]
Phosphorylation at Ser516 by MAPK1 [SIGNOR; PMID 22028470]
Binding partners, no direction known: IKBKG [InnateDB, Lit-BM-17; PMID 20026645]

Intercellular roles and location: intracellular